# IclR regulon

Organism: Enterobacter sp. 638
Source: RegPrecise 3
Regulator type: Transcription factor
Regulation mode: repressor
Size: 3 genes in 1 operons
Method: comparative genomics reconstruction; positions are relative to the first gene's start codon

Regulated operons:
- aceB-aceA-aceK. Site: AAAATGGAAATTGTTTTTGATTTT at -127 (score 8.3). Genes: aceB (Ent638_0218): malate synthase A; aceA (Ent638_0219): isocitrate lyase; aceK (Ent638_0220): bifunctional isocitrate dehydrogenase kinase/phosphatase protein.

Biological process: Glyoxylate bypass
Effector: Pyruvate; Glyoxylate
Regulator family: IclR
Regulator locus tag: Ent638_0221
Regulog: IclR - Enterobacteriales
